Reaction: H2O + 4-Carboxy-2-hydroxymuconate semialdehyde <-> Formate + 4-Carboxy-2-oxo-4-pentanoate (SABIO-RK)